Pathway figure: Regulation of microsomal triglyceride transfer protein
Paper: Regulation of microsomal triglyceride transfer protein. M Mahmood Hussain, et al. Clin Lipidol. ;6(3):293-303. PMC3146054, F2
Candidate Homo sapiens genes, from OCR of the figure and alias matching: INSR, PDK1, PDK2, MTTP

Caption: Two different pathways regulating microsomal triglyceride transfer protein (MTP) expression have been proposed. In the MAPK signaling pathway, insulin increases phosphorylation of Raf-1, MEK1/2 and ERK1/2, which culminates in reduced expression of MTP in cells. This signaling arm is negatively regulated by MAPKp38. In the PI3K pathway, insulin activates PI3-kinase and Akt/PKB. This leads to increased phosphorylation of forkhead transcription factors, their export from the nucleus and reduced MTP gene transcription.INSR: Insulin receptor; SRE/IRE: Sterol and insulin response element.
